# 3-dehydro-2,22-dideoxyecdysone 22-hydroxylase
EC 1.14.15.44
Class: Oxidoreductases > Acting on paired donors, with incorporation or reduction of molecular oxygen > With reduced iron-sulfur protein as one donor, and incorporation of one atom of oxygen into the other donor
Systematic name: 3-dehydro-2,22-dideoxyecdysone,reduced adrenodoxin:oxygen oxidoreductase (22-hydroxylating)
Also called: CYP302A1; Disembodied; dib (gene name)

Reaction:
  3-dehydro-2,22-dideoxyecdysone + O2 + 2 reduced adrenodoxin + 2 H+ = 3-dehydro-2-deoxyecdysone + H2O + 2 oxidized adrenodoxin

Reactions in KEGG:
  2,22-Dideoxyecdysone + Oxygen + 2 Reduced adrenal ferredoxin + 2 H+ <=> 2-Deoxyecdysone + 2 Oxidized adrenal ferredoxin + H2O (R08134)
  2,22-Dideoxy-3-dehydroecdysone + Oxygen + 2 Reduced adrenal ferredoxin + 2 H+ <=> 3-Dehydro-2-deoxyecdysone + 2 Oxidized adrenal ferredoxin + H2O (R08138)

Substrates:
  3-dehydro-2,22-dideoxyecdysone; O2; reduced adrenodoxin; H+

Products:
  3-dehydro-2-deoxyecdysone; H2O; oxidized adrenodoxin

Pathways:
  Insect hormone biosynthesis (map00981)
  Metabolic pathways (map01100)

Comment:
  This cytochrome P-450 (heme-thiolate) monooxygenase catalyses the second of three sequential hydroxylation reactions that occur during the biosynthesis of 20-hydroxyecdysone, the major molting hormone of arthropods. The enzyme also acts on 3-dehydro-2,22,25-deoxyecdysone and 2,22-dideoxyecdysone.

Orthologs:
  3-dehydro-2,22-dideoxyecdysone 22-hydroxylase (DIB, CYP302A1, K10721)

History:
  EC 1.14.15.44 created 2024

References:
  Rewitz KF et al. Identification, characterization and developmental expression of Halloween genes encoding P450 enzymes mediating ecdysone biosynthesis in the tobacco hornworm, Manduca sexta. Insect Biochem Mol Biol 36:188-99 (2006) PMID:16503480
  Rewitz KF et al. Molecular evolution of the insect Halloween family of cytochrome P450s: phylogeny, gene organization and functional conservation. Insect Biochem Mol Biol 37:741-53 (2007) PMID:17628274
